hydroxylated mugineic acid phytosiderophore biosynthesis (MetaCyc pathway; reactions matched in BKMS-react)

- 2'-deoxymugineic-acid 2'-dioxygenase (EC 1.14.11.24): 2'-deoxymugineic acid + 2-oxoglutarate + O2 = mugineic acid + succinate + CO2
   note: natural substrates
   ids: KEGG R07185; MetaCyc 1.14.11.24-RXN; BRENDA BR48599
- mugineic-acid 3-dioxygenase (EC 1.14.11.25): 2'-deoxymugineic acid + 2-oxoglutarate + O2 = 3-epihydroxy-2'-deoxymugineic acid + succinate + CO2
   note: natural substrates
   ids: KEGG R07187; MetaCyc RXN-7983; BRENDA BR48601,BS375595
- mugineic-acid 3-dioxygenase (EC 1.14.11.25): mugineic acid + 2-oxoglutarate + O2 = 3-epihydroxymugineic acid + succinate + CO2
   note: natural substrates
   ids: KEGG R07186; MetaCyc RXN-7982; BRENDA BR48600
Gene names in square brackets are Swiss-Prot proteins with that EC number.